Relations of Homo sapiens REXO2 in HumanCyc, through Pathway Commons
These relations were computed from reaction records, so a cited paper may support only one of the underlying steps.

REXO2 controls consumption of oligonucleotide.
REXO2 controls production of mononucleotide.